Organism: Pseudomonas fluorescens (strain SBW25)

Sub-pathway: L-arginine from L-ornithine and carbamoyl phosphate
Step 2 of 3: Argininosuccinate synthase, gene argG (PFLU_1156), UniProt C3KBZ2, EC 6.3.4.5
  L-citrulline + L-aspartate + ATP = 2-(N(omega)-L-arginino)succinate + AMP + diphosphate + H(+) [RHEA:10932]
  Location: Cytoplasm
  Evidence for the pathway: by sequence model
Step 3 of 3: Argininosuccinate lyase, gene argH (PFLU_5936), UniProt C3K426, EC 4.3.2.1
  2-(N(omega)-L-arginino)succinate = fumarate + L-arginine [RHEA:24020]
  Location: Cytoplasm
  Evidence for the pathway: by sequence model

Sub-pathway: N(2)-acetyl-L-ornithine from L-glutamate
Step 1 of 4: Amino-acid acetyltransferase, gene argA (PFLU_5862), UniProt C3K3V3, EC 2.3.1.1
  L-glutamate + acetyl-CoA = N-acetyl-L-glutamate + CoA + H(+) [RHEA:24292]
  Location: Cytoplasm
  Evidence for the pathway: by sequence model
Step 2 of 4: Acetylglutamate kinase, gene argB (PFLU_5987), UniProt C3K475, EC 2.7.2.8
  N-acetyl-L-glutamate + ATP = N-acetyl-L-glutamyl 5-phosphate + ADP [RHEA:14629]
  Location: Cytoplasm
  Evidence for the pathway: by sequence model
Step 3 of 4: N-acetyl-gamma-glutamyl-phosphate reductase, gene argC (PFLU_5548), UniProt C3K2Z7, EC 1.2.1.38
  N-acetyl-L-glutamate 5-semialdehyde + phosphate + NADP(+) = N-acetyl-L-glutamyl 5-phosphate + NADPH + H(+) [RHEA:21588]
  Location: Cytoplasm
  Evidence for the pathway: by sequence model

Pathway: L-arginine biosynthesis (amino-acid biosynthesis) in Pseudomonas fluorescens (strain SBW25).
